Class: ligand-gated ion channel

Ligands:
- Endogenous: Ca2+ (activator, non-selective; human; nM range)
- Endogenous: IP3 (activator, non-selective; human; endogenous; nM - μM range)
- adenophostin A (activator, non-selective; human; pharmacological; nM range)
- inositol 2,4,5-trisphosphate (activator, non-selective; human; pharmacological; also activated by other InsP3 analogues)
- decavanadate (antagonist, non-selective; human; μM range)

Target: IP3R2
Family: IP3 receptors
Genes: human ITPR2; mouse Itpr2; rat Itpr2